Organism: Homo sapiens
Source: CollecTRI2
Regulator class: DNA-binding transcription factor
Content: signed links from curated resources and from text mining of abstracts (ExTRI2); counts in brackets are statements of an increase or a decrease

Activated targets (4):
- ACTA1 (actin alpha 1, skeletal muscle): ExTRI2; PMID 33227080
- ACTA2 (actin alpha 2, smooth muscle): ExTRI2; PMID 32554530
- CNN1 (calponin 1): ExTRI2; PMID 32554530
- NUMB (NUMB endocytic adaptor protein): ExTRI2 (3 up, 0 down); PMID 27449031

Repressed targets (37):
- MMP9 (matrix metallopeptidase 9): ExTRI2; PMID 27085461
- PDK4 (pyruvate dehydrogenase kinase 4): ExTRI2 (0 up, 2 down); PMID 26243517
- MMP2 (matrix metallopeptidase 2): ExTRI2; PMID 27085461
- CXCR4 (C-X-C motif chemokine receptor 4): ExTRI2; PMID 28466555
- CDKN1A (cyclin dependent kinase inhibitor 1A): ExTRI2, NTNU Curated (1 up, 4 down); PMID 23178572, 22552606
- TLR2 (toll like receptor 2): ExTRI2 (0 up, 4 down); PMID 25934696
- MYC (MYC proto-oncogene, bHLH transcription factor): ExTRI2, TRRUST, SIGNOR (1 up, 8 down); PMID 24067369, 27085461
- IL6 (interleukin 6): ExTRI2; PMID 27107418
- VEGFA (vascular endothelial growth factor A): ExTRI2, TRRUST, SIGNOR (0 up, 9 down); PMID 24067369, 27085461
- FGFBP1 (fibroblast growth factor binding protein 1): ExTRI2, DoRothEA_A; PMID 19525223, 16690027
- GPX4 (glutathione peroxidase 4): ExTRI2 (0 up, 4 down); PMID 37717793
- PRM1 (protamine 1): ExTRI2; PMID 24747176
- IGF2 (insulin like growth factor 2): ExTRI2; PMID 27621468, 34132339
- TP53 (tumor protein p53): ExTRI2; PMID 24992983
- RELN (reelin): ExTRI2 (1 up, 1 down); PMID 27434856, 24076391
- E2F1 (E2F transcription factor 1): ExTRI2, TRRUST, SIGNOR, DoRothEA_A (0 up, 7 down); PMID 19486893, 19525223
- PRG4 (proteoglycan 4): ExTRI2; PMID 35704103
- SOX9 (SRY-box transcription factor 9): ExTRI2; PMID 21297660
- EPHA2 (EPH receptor A2): ExTRI2, TRRUST, SIGNOR, DoRothEA_A (0 up, 7 down); PMID 22184117, 24076391
- ACKR3 (atypical chemokine receptor 3): ExTRI2, TRRUST, SIGNOR, GEREDB, DoRothEA_A (0 up, 8 down); PMID 23340301, 19525223, 24076391
- LCN2 (lipocalin 2): ExTRI2; PMID 24295734
- CIITA (class II major histocompatibility complex transactivator): ExTRI2 (0 up, 5 down); PMID 27720955
- IL17A (interleukin 17A): ExTRI2; PMID 28327618
- CCND1 (cyclin D1): ExTRI2; PMID 20547755, 27085461
- ATOH1 (atonal bHLH transcription factor 1): ExTRI2, TFactS, GEREDB, NTNU Curated, DoRothEA_A (0 up, 14 down); PMID 18974104, 18347096, 22315224, 19525223, 33770497, 24076391
- PLAT (plasminogen activator, tissue type): ExTRI2; PMID 24747176
- STAT3 (signal transducer and activator of transcription 3): ExTRI2, TRRUST (1 up, 2 down); PMID 24067369, 27107418
- CXCL12 (C-X-C motif chemokine ligand 12): ExTRI2; PMID 33227080
- EFNA1 (ephrin A1): ExTRI2, SIGNOR (0 up, 6 down); PMID 20154726
- CHKA (choline kinase alpha): ExTRI2; PMID 23178572
- SNAI2 (snail family transcriptional repressor 2): ExTRI2; PMID 28466555, 33227080
- PAX2 (paired box 2): ExTRI2 (0 up, 2 down); PMID 35357096
- SLC22A17 (solute carrier family 22 member 17): ExTRI2; PMID 24295734
- VLDLR (very low density lipoprotein receptor): ExTRI2, TRRUST, SIGNOR, DoRothEA_A (0 up, 8 down); PMID 24076391
- LRP8 (LDL receptor related protein 8): ExTRI2, TRRUST, SIGNOR (0 up, 8 down); PMID 24076391, 27434856
- ADRB2 (adrenoceptor beta 2): ExTRI2, NTNU Curated (0 up, 3 down); PMID 22194601, 24076391
- SIRT1 (sirtuin 1): ExTRI2, TRRUST, SIGNOR, GEREDB, DoRothEA_A (4 up, 28 down); PMID 19525223, 19649206, 22064865, 21277938, 17638871, 16269335, 27793057, 17213307 and 14 more

Targets with no sign in the literature, given a negative sign by the database's default rules (4):
- CDKN1C (cyclin dependent kinase inhibitor 1C): ExTRI2; PMID 20547755, 23178572
- RASSF1 (Ras association domain family member 1): ExTRI2; PMID 35081499
- RET (ret proto-oncogene): ExTRI2; PMID 22184117
- TBXA2R (thromboxane A2 receptor): ExTRI2; PMID 24747176

Regulator: HIC1 (HIC ZBTB transcriptional repressor 1)
